A mathematical model (Homo sapiens)

86. Regulation_of_TNF_on_TNFRSF1A_using_Physical Interaction (conformational transition): NonActive_TNFRSF1A => Active_TNFRSF1A
   catalyst: Active_TNF
87. Regulation_of_BIRC2_on_CASP9_using_Physical Interaction (conformational transition): NonActive_CASP9 => Active_CASP9
   inhibitor: Active_BIRC2
88. Regulation_of_BIRC2_on_CASP3_using_Physical Interaction (conformational transition): NonActive_CASP3 => Active_CASP3
   inhibitor: Active_BIRC2
89. Regulation_of_BID_on_BCL2L2_using_Physical Interaction (conformational transition): NonActive_BCL2L2 => Active_BCL2L2
   inhibitor: Active_BID
90. Regulation_of_BAD_on_BCL2L2_using_Physical Interaction (conformational transition): NonActive_BCL2L2 => Active_BCL2L2
   inhibitor: Active_BAD
91. Regulation_of_BBC3_on_BCL2L2_using_Physical Interaction (conformational transition): NonActive_BCL2L2 => Active_BCL2L2
   inhibitor: Active_BBC3
92. Regulation_of_DYNLL1_on_BCL2L11_using_Physical Interaction (conformational transition): NonActive_BCL2L11 => Active_BCL2L11
   inhibitor: Active_DYNLL1
93. Regulation_of_BCL2L11_on_BCL2L2_using_Physical Interaction (conformational transition): NonActive_BCL2L2 => Active_BCL2L2
   inhibitor: Active_BCL2L11
94. Regulation_of_CFLAR_on_CASP10_using_Physical Interaction (conformational transition): NonActive_CASP10 => Active_CASP10
   inhibitor: Active_CFLAR
95. Regulation_of_BCL2L11_on_BCL2_using_Physical Interaction (conformational transition): NonActive_BCL2 => Active_BCL2
   inhibitor: Active_BCL2L11
96. Regulation_of_BID_on_BCL2L1_using_Physical Interaction (conformational transition): NonActive_BCL2L1 => Active_BCL2L1
   inhibitor: Active_BID
97. Regulation_of_BCL2L11_on_BCL2L1_using_Physical Interaction (conformational transition): NonActive_BCL2L1 => Active_BCL2L1
   inhibitor: Active_BCL2L11
98. Regulation_of_BCL2_on_BAK1_using_Physical Interaction (conformational transition): NonActive_BAK1 => Active_BAK1
   inhibitor: Active_BCL2
99. Regulation_of_BCL2L11_on_BAK1_using_Physical Interaction (conformational transition): NonActive_BAK1 => Active_BAK1
   catalyst: Active_BCL2L11
100. Regulation_of_CASP3_on_CASP8_using_Proteolytic Processing (degradation): NonActive_CASP8 => Active_CASP8
   catalyst: Active_CASP3
101. Regulation_of_BCL2L1_on_BAK1_using_Physical Interaction (conformational transition): NonActive_BAK1 => Active_BAK1
   inhibitor: Active_BCL2L1
102. Regulation_of_CASP3_on_CASP10_using_Proteolytic Processing (degradation): NonActive_CASP10 => Active_CASP10
   catalyst: Active_CASP3
103. Regulation_of_PPP1CA_on_BAD_using_Dephosphorylation (dephosphorylation): NonActive_BAD => Active_BAD
   catalyst: Active_PPP1CA
104. Regulation_of_AKT1_on_BAD_using_Phosphorylation (phosphorylation): NonActive_BAD => Active_BAD
   inhibitor: Active_AKT1
105. Regulation_of_LRDD_on_RIPK1_using_Physical Interaction (conformational transition): NonActive_RIPK1 => Active_RIPK1
   catalyst: Active_LRDD
106. Regulation_of_LRDD_on_CRADD_using_Physical Interaction (conformational transition): NonActive_CRADD => Active_CRADD
   catalyst: Active_LRDD
107. Regulation_of_CRADD_on_RIPK1_using_Physical Interaction (conformational transition): NonActive_RIPK1 => Active_RIPK1
   catalyst: Active_CRADD
108. Regulation_of_CRADD_on_CASP2_using_Physical Interaction (conformational transition): NonActive_CASP2 => Active_CASP2
   catalyst: Active_CRADD
109. Regulation_of_BBC3_on_BCL2L1_using_Physical Interaction (conformational transition): NonActive_BCL2L1 => Active_BCL2L1
   inhibitor: Active_BBC3
110. Regulation_of_CASP2_on_TRAF2_using_Physical Interaction (conformational transition): NonActive_TRAF2 => Active_TRAF2
   catalyst: Active_CASP2
111. Regulation_of_BBC3_on_BCL2_using_Physical Interaction (conformational transition): NonActive_BCL2 => Active_BCL2
   inhibitor: Active_BBC3
112. Regulation_of_TRAF2_on_RIPK1_using_Ubiquitination (ubiquitination): NonActive_RIPK1 => Active_RIPK1
   catalyst: Active_TRAF2
113. Regulation_of_TRADD_on_RIPK1_using_Physical Interaction (conformational transition): NonActive_RIPK1 => Active_RIPK1
   catalyst: Active_TRADD
114. Regulation_of_CASP3_on_ACIN1_using_Proteolytic Processing (degradation): NonActive_ACIN1 => Active_ACIN1
   catalyst: Active_CASP3
115. Regulation_of_PMAIP1_on_BCL2_using_Physical Interaction (conformational transition): NonActive_BCL2 => Active_BCL2
   inhibitor: Active_PMAIP1
116. Regulation_of_PMAIP1_on_BAX_using_Physical Interaction (conformational transition): NonActive_BAX => Active_BAX
   catalyst: Active_PMAIP1
117. Regulation_of_SH3GLB1_on_BAX_using_Physical Interaction (conformational transition): NonActive_BAX => Active_BAX
   catalyst: Active_SH3GLB1
118. Regulation_of_SH3GLB1_on_BAK1_using_Physical Interaction (conformational transition): NonActive_BAK1 => Active_BAK1
   catalyst: Active_SH3GLB1
119. Regulation_of_BBC3_on_BAX_using_Physical Interaction (conformational transition): NonActive_BAX => Active_BAX
   catalyst: Active_BBC3
120. Regulation_of_LRDD_on_CASP2_using_Physical Interaction (conformational transition): NonActive_CASP2 => Active_CASP2
   catalyst: Active_LRDD
121. Regulation_of_CFLAR_on_CASP8_using_Physical Interaction (conformational transition): NonActive_CASP8 => Active_CASP8
   inhibitor: Active_CFLAR
122. Regulation_of_TNFRSF10A_on_FADD_using_Physical Interaction (conformational transition): NonActive_FADD => Active_FADD
   catalyst: Active_TNFRSF10A
123. Regulation_of_BAK1_on_AIFM1_using_Indirect: NonActive_AIFM1 => Active_AIFM1
   catalyst: Active_BAK1
124. Regulation_of_BAX_on_DIABLO_using_Indirect: NonActive_DIABLO => Active_DIABLO
   catalyst: Active_BAX
125. Regulation_of_AIFM1_on_DNA fragmentation_using_Other: DNA fragmentation => DNA fragmentation
   catalyst: Active_AIFM1
126. Regulation_of_ENDOG_on_DNA fragmentation_using_Other: DNA fragmentation => DNA fragmentation
   catalyst: Active_ENDOG
127. Regulation_of_GSN_on_cytosk. stability_using_Other: cytosk. stability => cytosk. stability
   catalyst: Active_GSN
128. Regulation_of_DAPK1_on_DAPK3_using_Phosphorylation (phosphorylation): NonActive_DAPK3 => Active_DAPK3
   catalyst: Active_DAPK1
129. Regulation_of_DFFA_on_DFFB_using_Physical Interaction (conformational transition): NonActive_DFFB => Active_DFFB
   inhibitor: Active_DFFA
130. Regulation_of_CTNNB1_on_cytosk. stability_using_Other: cytosk. stability => cytosk. stability
   catalyst: Active_CTNNB1
131. Regulation_of_GORASP1_on_Golgi fragmentation_using_Other: Golgi fragmentation => Golgi fragmentation
   inhibitor: Active_GORASP1
132. Regulation_of_GOLGA3_on_Golgi fragmentation_using_Other: Golgi fragmentation => Golgi fragmentation
   inhibitor: Active_GOLGA3
133. Regulation_of_DAPK1_on_DAPK1_using_Phosphorylation (phosphorylation): NonActive_DAPK1 => Active_DAPK1
   inhibitor: Active_DAPK1
134. Regulation_of_LMNA_on_nuclear integrity_using_Other: nuclear integrity => nuclear integrity
   catalyst: Active_LMNA
135. Regulation_of_BID_on_BAK1_using_Physical Interaction (conformational transition): NonActive_BAK1 => Active_BAK1
   catalyst: Active_BID
136. Regulation_of_CASP9_on_CASP3_using_Proteolytic Processing (degradation): NonActive_CASP3 => Active_CASP3
   catalyst: Active_CASP9
137. Regulation_of_BID_on_BAX_using_Physical Interaction (conformational transition): NonActive_BAX => Active_BAX
   catalyst: Active_BID
138. Regulation_of_APAF1_on_CASP9_using_Physical Interaction (conformational transition): NonActive_CASP9 => Active_CASP9
   catalyst: Active_APAF1
139. Regulation_of_DIABLO_on_XIAP_using_Physical Interaction (conformational transition): NonActive_XIAP => Active_XIAP
   inhibitor: Active_DIABLO
140. Regulation_of_CASP8_on_CASP3_using_Proteolytic Processing (degradation): NonActive_CASP3 => Active_CASP3
   catalyst: Active_CASP8
141. Regulation_of_FADD_on_CASP8_using_Physical Interaction (conformational transition): NonActive_CASP8 => Active_CASP8
   catalyst: Active_FADD
142. Regulation_of_RIPK1_on_IKK_using_Physical Interaction (conformational transition): NonActive_IKK complex => Active_IKK complex
   catalyst: Active_RIPK1
143. Regulation_of_RIPK1_on_FADD_using_Physical Interaction (conformational transition): NonActive_FADD => Active_FADD
   catalyst: Active_RIPK1
144. Regulation_of_CASP8_on_CASP7_using_Other: NonActive_CASP7 => Active_CASP7
   catalyst: Active_CASP8
145. Regulation_of_CASP8_on_BID_using_Proteolytic Processing (degradation): NonActive_BID => Active_BID
   catalyst: Active_CASP8
146. Regulation_of_BAK1_on_CYCS_using_Indirect: NonActive_CYCS => Active_CYCS
   catalyst: Active_BAK1
147. Regulation_of_BAK1_on_DIABLO_using_Indirect: NonActive_DIABLO => Active_DIABLO
   catalyst: Active_BAK1
148. Regulation_of_BAX_on_HTRA2_using_Indirect: NonActive_HTRA2 => Active_HTRA2
   catalyst: Active_BAX
149. Regulation_of_CASP9_on_CASP7_using_Proteolytic Processing (degradation): NonActive_CASP7 => Active_CASP7
   catalyst: Active_CASP9
150. Regulation_of_CASP3_on_GSN_using_Proteolytic Processing (degradation): NonActive_GSN => Active_GSN
   catalyst: Active_CASP3
151. Regulation_of_ROCK1_on_DAPK3_using_Phosphorylation (phosphorylation): NonActive_DAPK3 => Active_DAPK3
   catalyst: Active_ROCK1
152. Regulation_of_CASP3_on_PARP1_using_Proteolytic Processing (degradation): NonActive_PARP1 => Active_PARP1
   inhibitor: Active_CASP3
153. Regulation_of_BAD_on_BCL2L1_using_Physical Interaction (conformational transition): NonActive_BCL2L1 => Active_BCL2L1
   inhibitor: Active_BAD
154. Regulation_of_CASP3_on_EIF4EBP1_using_Proteolytic Processing (degradation): NonActive_EIF4EBP1 => Active_EIF4EBP1
   inhibitor: Active_CASP3
155. Regulation_of_TNFSF10_on_TNFRSF10C_using_Physical Interaction (conformational transition): NonActive_TNFRSF10C => Active_TNFRSF10C
   inhibitor: Active_TNFSF10
156. Regulation_of_EIF2S3_on_protein translation_using_Other: cap-dependent translation initiation => cap-dependent translation initiation
   catalyst: Active_EIF2S3
157. Regulation_of_EIF2S2_on_protein translation_using_Other: cap-dependent translation initiation => cap-dependent translation initiation
   catalyst: Active_EIF2S2
158. Regulation_of_CASP3_on_SPTAN1_using_Proteolytic Processing (degradation): NonActive_SPTAN1 => Active_SPTAN1
   inhibitor: Active_CASP3
159. Regulation_of_CASP3_on_EIF4G1_using_Proteolytic Processing (degradation): NonActive_EIF4G1 => Active_EIF4G1
   inhibitor: Active_CASP3
160. Regulation_of_CASP3_on_EIF4G3_using_Proteolytic Processing (degradation): NonActive_EIF4G3 => Active_EIF4G3
   inhibitor: Active_CASP3
161. Regulation_of_FADD_on_CASP10_using_Physical Interaction (conformational transition): NonActive_CASP10 => Active_CASP10
   catalyst: Active_FADD
162. Regulation_of_BAX_on_AIFM1_using_Indirect: NonActive_AIFM1 => Active_AIFM1
   catalyst: Active_BAX
163. Regulation_of_BAX_on_CYCS_using_Indirect: NonActive_CYCS => Active_CYCS
   catalyst: Active_BAX
164. Regulation_of_CFLAR_on_FADD_using_Physical Interaction (conformational transition): NonActive_FADD => Active_FADD
   inhibitor: Active_CFLAR
165. Regulation_of_CASP3_on_BCL2_using_Proteolytic Processing (degradation): NonActive_BCL2 => Active_BCL2
   inhibitor: Active_CASP3
166. Regulation_of_CASP3_on_CASP6_using_Proteolytic Processing (degradation): NonActive_CASP6 => Active_CASP6
   catalyst: Active_CASP3
167. Regulation_of_BIRC5_on_CASP7_using_Physical Interaction (conformational transition): NonActive_CASP7 => Active_CASP7
   inhibitor: Active_BIRC5
168. Regulation_of_BIRC5_on_CASP3_using_Physical Interaction (conformational transition): NonActive_CASP3 => Active_CASP3
   inhibitor: Active_BIRC5
169. Regulation_of_RPS6KA3_on_BAD_using_Phosphorylation (phosphorylation): NonActive_BAD => Active_BAD
   inhibitor: Active_RPS6KA3
170. Regulation_of_CASP3_on_EIF2S2_using_Proteolytic Processing (degradation): NonActive_EIF2S2 => Active_EIF2S2
   inhibitor: Active_CASP3
171. Regulation_of_CDK1_on_BIRC5_using_Phosphorylation (phosphorylation): NonActive_BIRC5 => Active_BIRC5
   catalyst: Active_CDK1
172. Regulation_of_RPS6KA1_on_BAD_using_Phosphorylation (phosphorylation): NonActive_BAD => Active_BAD
   inhibitor: Active_RPS6KA1
173. Regulation_of_ATP_on_APAF1_using_Physical Interaction (conformational transition): NonActive_APAF1 => Active_APAF1
   catalyst: ATP
174. Regulation_of_CASP3_on_EIF4G2_using_Proteolytic Processing (degradation): NonActive_EIF4G2 => Active_EIF4G2
   inhibitor: Active_CASP3
175. Regulation_of_CASP3_on_EIF2S3_using_Proteolytic Processing (degradation): NonActive_EIF2S3 => Active_EIF2S3
   inhibitor: Active_CASP3
176. Regulation_of_CASP2_on_RIPK1_using_Physical Interaction (conformational transition): NonActive_RIPK1 => Active_RIPK1
   catalyst: Active_CASP2
177. Regulation_of_CASP3_on_CASP9_using_Proteolytic Processing (degradation): NonActive_CASP9 => Active_CASP9
   catalyst: Active_CASP3
178. Regulation_of_CASP10_on_RIPK1_using_Proteolytic Processing (degradation): NonActive_RIPK1 => Active_RIPK1
   inhibitor: Active_CASP10
179. Regulation_of_BAD_on_BCL2_using_Physical Interaction (conformational transition): NonActive_BCL2 => Active_BCL2
   inhibitor: Active_BAD
180. Regulation_of_CASP10_on_BID_using_Proteolytic Processing (degradation): NonActive_BID => Active_BID
   catalyst: Active_CASP10
181. Regulation_of_BCL2_on_BAX_using_Other: NonActive_BAX => Active_BAX
   inhibitor: Active_BCL2
182. Regulation_of_BCL2L1_on_BAX_using_Physical Interaction (conformational transition): NonActive_BAX => Active_BAX
   inhibitor: Active_BCL2L1
183. Regulation_of_CASP10_on_CASP3_using_Proteolytic Processing (degradation): NonActive_CASP3 => Active_CASP3
   catalyst: Active_CASP10
184. Regulation_of_NAIP_on_CASP3_using_Physical Interaction (conformational transition): NonActive_CASP3 => Active_CASP3
   inhibitor: Active_NAIP
185. Regulation_of_XIAP_on_CASP3_using_Physical Interaction (conformational transition): NonActive_CASP3 => Active_CASP3
   inhibitor: Active_XIAP
186. Regulation_of_BIRC7_on_CASP3_using_Physical Interaction (conformational transition): NonActive_CASP3 => Active_CASP3
   inhibitor: Active_BIRC7
187. Regulation_of_BIRC8_on_CASP3_using_Physical Interaction (conformational transition): NonActive_CASP3 => Active_CASP3
   inhibitor: Active_BIRC8
188. Regulation_of_MYL12A_on_myosin II_using_Other: NonActive_myosin II => Active_myosin II
   catalyst: Active_MYL12A
189. Regulation_of_MYL5_on_myosin II_using_Other: NonActive_myosin II => Active_myosin II
   catalyst: Active_MYL5
190. Regulation_of_MYL10_on_myosin II_using_Other: NonActive_myosin II => Active_myosin II
   catalyst: Active_MYL10
191. Regulation_of_MYL12B_on_myosin II_using_Other: NonActive_myosin II => Active_myosin II
   catalyst: Active_MYL12B
192. Regulation_of_MYL7_on_myosin II_using_Other: NonActive_myosin II => Active_myosin II
   catalyst: Active_MYL7
193. Regulation_of_DAPK3_on_MYL12A_using_Phosphorylation (phosphorylation): NonActive_MYL12A => Active_MYL12A
   catalyst: Active_DAPK3
194. Regulation_of_DAPK3_on_MYL5_using_Phosphorylation (phosphorylation): NonActive_MYL5 => Active_MYL5
   catalyst: Active_DAPK3
195. Regulation_of_DAPK3_on_MYL10_using_Phosphorylation (phosphorylation): NonActive_MYL10 => Active_MYL10
   catalyst: Active_DAPK3
196. Regulation_of_DAPK3_on_MYL12B_using_Phosphorylation (phosphorylation): NonActive_MYL12B => Active_MYL12B
   catalyst: Active_DAPK3
197. Regulation_of_DAPK3_on_MYL7_using_Phosphorylation (phosphorylation): NonActive_MYL7 => Active_MYL7
   catalyst: Active_DAPK3
198. Regulation_of_DAPK1_on_MYL12A_using_Phosphorylation (phosphorylation): NonActive_MYL12A => Active_MYL12A
   catalyst: Active_DAPK1
199. Regulation_of_DAPK1_on_MYL5_using_Phosphorylation (phosphorylation): NonActive_MYL5 => Active_MYL5
   catalyst: Active_DAPK1
200. Regulation_of_DAPK1_on_MYL10_using_Phosphorylation (phosphorylation): NonActive_MYL10 => Active_MYL10
   catalyst: Active_DAPK1
201. Regulation_of_DAPK1_on_MYL12B_using_Phosphorylation (phosphorylation): NonActive_MYL12B => Active_MYL12B
   catalyst: Active_DAPK1
202. Regulation_of_DAPK1_on_MYL7_using_Phosphorylation (phosphorylation): NonActive_MYL7 => Active_MYL7
   catalyst: Active_DAPK1
203. Regulation_of_ROCK1_on_MYL12A_using_Phosphorylation (phosphorylation): NonActive_MYL12A => Active_MYL12A
   catalyst: Active_ROCK1
204. Regulation_of_ROCK1_on_MYL5_using_Phosphorylation (phosphorylation): NonActive_MYL5 => Active_MYL5
   catalyst: Active_ROCK1
205. Regulation_of_ROCK1_on_MYL10_using_Phosphorylation (phosphorylation): NonActive_MYL10 => Active_MYL10
   catalyst: Active_ROCK1
206. Regulation_of_ROCK1_on_MYL12B_using_Phosphorylation (phosphorylation): NonActive_MYL12B => Active_MYL12B
   catalyst: Active_ROCK1
207. Regulation_of_ROCK1_on_MYL7_using_Phosphorylation (phosphorylation): NonActive_MYL7 => Active_MYL7
   catalyst: Active_ROCK1
208. Regulation_of_IKK_on_NFKBIA_using_Phosphorylation (phosphorylation): NonActive_NFKBIA => Active_NFKBIA
   inhibitor: Active_IKK complex
209. Regulation_of_IKK_on_NFKBIB_using_Phosphorylation (phosphorylation): NonActive_NFKBIB => Active_NFKBIB
   inhibitor: Active_IKK complex
210. Regulation_of_IKK_on_NFKBIE_using_Phosphorylation (phosphorylation): NonActive_NFKBIE => Active_NFKBIE
   inhibitor: Active_IKK complex
211. Regulation_of_EIF4G2_on_CDK1_using_Translational Regulation (translation): mRNA_CDK1 => Active_CDK1
   catalyst: Active_EIF4G2
212. Regulation_of_EIF4G2_on_BCL2_using_Translational Regulation (translation): mRNA_BCL2 => NonActive_BCL2
   catalyst: Active_EIF4G2
213. Regulation_of_EIF4G2_on_XIAP_using_Translational Regulation (translation): mRNA_XIAP => NonActive_XIAP
   catalyst: Active_EIF4G2
214. Regulation_of_EIF4G2_on_BIRC2_using_Translational Regulation (translation): mRNA_BIRC2 => NonActive_BIRC2
   catalyst: Active_EIF4G2
215. Regulation_of_EIF4G2_on_APAF1_using_Translational Regulation (translation): mRNA_APAF1 => NonActive_APAF1
   catalyst: Active_EIF4G2
216. Regulation_of_DFFB_on_DNA fragmentation_using_Transcription Regulation (transcription): DNA fragmentation => DNA fragmentation
   catalyst: Active_DFFB
217. Regulation_of_ACIN1_on_chromatin condensation_using_Transcription Regulation (transcription): chromatin condensation => chromatin condensation
   catalyst: Active_ACIN1
218. Regulation_of_EIF4G2_on_EIF4G2_using_Translational Regulation (translation): mRNA_EIF4G2 => NonActive_EIF4G2
   catalyst: Active_EIF4G2

This is Apoptosis (SPIKE map).

Organism: Homo sapiens

Apoptosis, or type I cell death, is a form of programmed cell death characterized by fragmentation of the cytoplasm and nucleus, chromatin condensation and fragmentation, cytoskeletal collapse, membrane blebbing, and finally, disintegration of the cell into apoptotic bodies, which are engulfed by adjacent cells, thereby avoiding an inflammatory response. It serves to model tissues during embryonic development, to regulate cell number by eliminating excess cells, and to remove damaged, mutated or infected cells. Defective or excessive apoptosis can lead to cancer or autoimmune and degenerative diseases, respectively. Apoptosis is executed by a family of cysteine proteases, the caspases, which function in a proteolytic cascade that is initiated by either the intrinsic mitochondrial-based pathway leading to apoptosome formation, or the extrinsic pathway, which involves activation of death receptors by their extracellular ligands to form the DISC. The most distal caspases, known as the executioner caspases, cleave numerous cellular substrates, thereby leading to specific dismantling of the cell. Apoptosis is regulated by multiple proteins at several levels, including the Bcl-2 family, which regulate the release of apoptogenic factors from the mitochondria, and the IAP family, which regulate caspase activity, and is countered by survival signals eminating from the NF-kB signaling pathway. Although most of the regulation occurs at the post-translational level, involving protein-protein interactions, proteolysis, changes in subcellular localization and phosphorylation, transcriptional control, such as by p53, can also modulate the expression levels of several key apoptotic proteins. (part 2 of 2)